N(2),6-disulfo-D-glucosamine (cpd39999) in ModelSEED biochemistry

formula C6H11NO11S2, charge -2; SMILES O=C[C@H](NS(=O)(=O)[O-])[C@@H](O)[C@H](O)[C@H](O)COS(=O)(=O)[O-]; InChIKey BQSMUQUKNCGJCT-SLPGGIOYSA-L

Synonyms: 2-N,6-O-disulfonato-D-glucosamine; 2-N,6-O-disulfonato-D-glucosamine dianion; 2-deoxy-6-O-sulfonato-2-(sulfonatoamino)-D-glucose

ChEBI 58102

Formed in:
- H2O + 3-D-Glucuronosyl-N2,6-disulfo-beta-D-glucosamine <=> Glucuronate + N(2),6-disulfo-D-glucosamine (rxn48952)
Consumed in:
- H2O + N(2),6-disulfo-D-glucosamine => Sulfate + H+ + N-Sulfo-D-glucosamine (rxn48991)